Glycogen metabolism in Caenorhabditis elegans

Class: Glycan biosynthesis

Member: Probable phosphorylase b kinase regulatory subunit alpha, gene phka-1, UniProt P34335
  Function: Phosphorylase b kinase catalyzes the phosphorylation of serine in certain substrates, including troponin I. The alpha chain may bind calmodulin (By similarity).
